Organism: Homo sapiens
Source: TCDB, family

Members (4):
- NLGN1, NLGN2, NLGN3, NLGN4X

Category: Neuroligin (Nlg)